Type: protein
Organism: Homo sapiens

Targets:
[this protein] up-regulates MAPK8IP1 by binding. PMID 12524447
[this protein] down-regulates MAPK14 by dephosphorylation. PMID 11359773
[this protein] down-regulates the activity of MTOR by dephosphorylation. PMID 25077541

Regulator: DUSP16
Identifier: Q9BY84
Protein name: Dual specificity protein phosphatase 16